a 1,2-diacyl-sn-glycero-3-phosphoethanolamine + 2 H2O = sn-glycero-3-phosphoethanolamine + 2 a carboxylate + 2 H(+)
Rhea reaction RHEA:32971

Left side:
- a 1,2-diacyl-sn-glycero-3-phosphoethanolamine [1,2-diacyl-sn-glycero-3-phosphoethanolamine zwitterion]: CHEBI:64612; formula C7H12NO8PR2, charge 0; SMILES [1*]C(=O)OC[C@H](COP(=O)([O-])OCC[NH3+])OC([2*])=O
- 2 x H2O [water]: CHEBI:15377; formula H2O, charge 0; SMILES O
Right side:
- sn-glycero-3-phosphoethanolamine [2-ammonioethyl (2R)-2,3-dihydroxypropyl phosphate zwitterion]: CHEBI:143890; formula C5H14NO6P, charge 0; SMILES [NH3+]CCOP(=O)([O-])OC[C@H](O)CO
- 2 x a carboxylate [carboxylic acid anion]: CHEBI:29067; formula CO2R, charge -1; SMILES [1*]C(=O)[O-]
- 2 x H(+) [hydron]: CHEBI:15378; formula H, charge 1; SMILES [H+]
Reaction SMILES (left to right): [1*]C(=O)OC[C@H](COP(=O)([O-])OCC[NH3+])OC([2*])=O.[H]O[H].[H]O[H]>>[NH3+]CCOP(=O)([O-])OC[C@H](O)CO.[1*]C(=O)[O-].[1*]C(=O)[O-].[H+].[H+]
Status: approved, chemically balanced.
General form of 1 reaction(s):
- 1,2-di-(9Z-octadecenoyl)-sn-glycero-3-phosphoethanolamine + 2 H2O = sn-glycero-3-phosphoethanolamine + 2 (9Z)-octadecenoate + 2 H(+) (RHEA:60624)

Literature: PMID:15588231, PMID:8051052
